Biotin, a universal and essential cofactor: synthesis, ligation and regulation
Biotin, a universal and essential cofactor: synthesis, ligation and regulation. Chaiyos Sirithanakorn, et al. FEMS Microbiol Rev. 2021 Jul;45(4):fuab003. PMC8371270, F1

(A) The E. coli biotin biosynthetic pathway and (B) the proposed reaction mechanism of the new biotin biosynthetic enzyme BioU that bypasses BioA. The biotin biosynthetic pathway can be divided into two stages: the generation of the pimelate moiety catalyzed by BioC-BioH pathway in E. coli and the conserved biotin ring assembly pathway catalyzed by BioF, BioA, BioD and BioB, respectively.
